MNXR152396: UDP-L-rhamnose:flavonol-3-O-D-glucoside L-rhamnosyltransferase

Reaction: UDP (MNXM1102128) + rutin (MNXM738596) = UDP-beta-L-rhamnose (MNXM1104675) + quercetin 3-O-beta-D-glucoside (MNXM731494)
Mass and charge balanced.
Compounds:
- UDP (MNXM1102128; chebi:58223), C9H11N2O12P2, charge -3, SMILES O=C1C=CN([C@@H]2O[C@H](COP(=O)([O-])OP(=O)([O-])[O-])[C@@H](O)[C@H]2O)C(=O)N1
- rutin (MNXM738596; chebi:28527), C27H30O16, charge 0, SMILES C[C@@H]1O[C@@H](OC[C@H]2O[C@@H](OC3=C(C4=CC(O)=C(O)C=C4)OC4=C(C3=O)C(O)=CC(O)=C4)[C@H](O)[C@@H](O)[C@@H]2O)[C@H](O)[C@H](O)[C@H]1O
- UDP-beta-L-rhamnose (MNXM1104675; chebi:83836), C15H22N2O16P2, charge -2, SMILES C[C@@H]1O[C@H](OP(=O)([O-])OP(=O)([O-])OC[C@H]2O[C@@H](N3C=CC(=O)NC3=O)[C@H](O)[C@@H]2O)[C@H](O)[C@H](O)[C@H]1O
- quercetin 3-O-beta-D-glucoside (MNXM731494; chebi:144437), C21H19O12, charge -1, SMILES O=C1C(O[C@@H]2O[C@H](CO)[C@@H](O)[C@H](O)[C@H]2O)=C(C2=CC(O)=C(O)C=C2)OC2=C1C(O)=CC([O-])=C2
EC numbers: 2.4.1.159 (flavonol-3-O-glucoside L-rhamnosyltransferase)

The same reaction in each source database:
- KEGG R04900 (UDP-L-rhamnose:flavonol-3-O-D-glucoside L-rhamnosyltransferase): Isoquercitrin + UDP-L-rhamnose <=> Rutin + UDP
- MetaCyc RXN-8449: UDP-beta-L-rhamnose + quercetin-3-O-beta-D-glucoside => rutin + UDP + H+
- ModelSEED rxn24931 (RXN-8449.c): UDP-L-rhamnose + glucosyl 3-quercetin = UDP + Rutin
